A human signalling or metabolic network element (an asterisk marks a variant)

Definition
EWSR-NR4A3 => PPARG

Steps
Step 1: EWSR-NR4A3 (NR4A3*) induces expression of PPARG.

Variants
8013v1 (EWSR-NR4A3)  EWSR1-NR4A3 fusion

Genes
NR4A3; nuclear receptor subfamily 4 group A member 3 (GeneID 8013)
PPARG; peroxisome proliferator activated receptor gamma (GeneID 5468)

Name of this network: EWSR1-NR4A3
KEGG network element N00138, Homo sapiens
Type: Variant

Network maps
Transcription (cancer) (nt06240)

Diseases
Extraskeletal myxoid chondrosarcoma (H00053)

References
Filion C et al. The EWSR1/NR4A3 fusion protein of extraskeletal myxoid chondrosarcoma activates the PPARG nuclear receptor gene. J Pathol 217:83-93 (2009) PMID:18855877
Nishio J et al. Cytogenetics and molecular genetics of myxoid soft-tissue sarcomas. Genet Res Int 2011:497148 (2011) PMID:22567356
